CldC, Cytochrome P450 (MITE MITE0000108; uniprot A0A0H5B5M5, genpept BAR97452.1)

Organism: Streptomyces cyslabdanicus
Cluster: cyslabdan A, cyslabdan B, cyslabdan C (MIBiG BGC0001910)
Cofactors: Heme, Fe

Reaction 1: oxidation
  C=C/C(C)=C/C[C@H]1C(=C)CC[C@H]2C(C)(C)CCC[C@]12C => C=C/C(C)=C/C[C@@H]1[C@@]2(C)CCCC(C)(C)[C@@H]2C[C@H](O)[C@@]12CO2 [intermediate]
  reaction SMARTS: [#6:10]\[#6:9](-[#6:11]=[#6:12])=[#6:8]/[#6:7]-[#6@H:6]1-[#6:4](=[#6:5])-[#6:3]-[#6:2]-[#6@H:1]2[C:18]([#6:19])([#6:20])[#6:17]-[#6:16]-[#6:15][C@:13]12[#6:14]>>[#6:12]\[#6:11](-[#6:13]=[#6:14])=[#6:10]/[#6:9]-[#6@H:8]1[C@:5]2([#6:6]-[#8:7]2)[#6@@H:3](-[#8:4])-[#6:2]-[#6@H:1]2[C:20]([#6:21])([#6:22])[#6:19]-[#6:18]-[#6:17][C@:15]12[#6:16]
  evidence: Heterologous expression, Knock-out studies; doi:10.1007/s10295-015-1694-6

References: doi:10.1007/s10295-015-1694-6